A compound

Reactions
6-Tuliposide A <=> this compound + D-Glucose (R10494, EC 4.2.99.22)

The compound described above: Tulipalin A
KEGG compound C20578
Also called: 2-Methylenebutanolactone
